Reaction: diphosphate (MNXM11) + 2-Coumaroyl-CoA (MNXM165885) + AMP (MNXM728294) = 2-coumarate (MNXM1364407) + ATP (MNXM3) + CoA (MNXM727276)
Not balanced or not checked.
Compounds:
- diphosphate (MNXM11; chebi:33019), HO7P2, charge -3, SMILES [H]OP(=O)([O-])OP(=O)([O-])[O-]
- 2-Coumaroyl-CoA (MNXM165885; sabiorkM:28036)
- AMP (MNXM728294; chebi:456215), C10H12N5O7P, charge -2, SMILES NC1=NC=NC2=C1N=CN2[C@@H]1O[C@H](COP(=O)([O-])[O-])[C@@H](O)[C@H]1O
- 2-coumarate (MNXM1364407; chebi:11594), C9H7O3, charge -1, SMILES O=C([O-])C=CC1=C(O)C=CC=C1
- ATP (MNXM3; chebi:30616), C10H12N5O13P3, charge -4, SMILES NC1=NC=NC2=C1N=CN2[C@@H]1O[C@H](COP(=O)([O-])OP(=O)([O-])OP(=O)([O-])[O-])[C@@H](O)[C@H]1O
- CoA (MNXM727276; chebi:57287), C21H32N7O16P3S, charge -4, SMILES CC(C)(COP(=O)([O-])OP(=O)([O-])OC[C@H]1O[C@@H](N2C=NC3=C2N=CN=C3N)[C@H](O)[C@@H]1OP(=O)([O-])[O-])[C@@H](O)C(=O)NCCC(=O)NCCS

The same reaction in each source database:
- SABIO-RK: ATP + Coenzyme A + 2-Coumarate = Diphosphate + AMP + 2-Coumaroyl-CoA

Names: 4-coumarate--CoA ligase
EC numbers: 6.2.1.12 (4-coumarate--CoA ligase)
Source identifiers: SABIO-RK 12840
MetaNetX MNXR131532
